Role of ACDase in ceramide degradation and psychosine synthesis
Genetic ablation of acid ceramidase in Krabbe disease confirms the psychosine hypothesis and identifies a new therapeutic target. Yedda Li, et al. Proc Natl Acad Sci U S A. 2019 Oct 1;116(40):20097-20103. PMC6778236, F1

Role of ACDase in ceramide degradation and psychosine synthesis. (A) ACDase is responsible for the lysosomal degradation of ceramides originating from various cellular sphingolipid sources. The ceramide derivative shown is galactosylceramide (the asterisk [*] indicates that galactose can be substituted by sulfated galactose, glucose, sialic acid, oligosaccharides, phosphocholine, or phosphate residues; synthesized; and catabolized by other enzymes). CerS and CGT are abbreviations for ceramide synthase and ceramide galactosyltransferase, respectively. (B) Psychosine can potentially be synthesized either through the anabolic dehydration of sphingosine and galactose (Left) or through the catabolic deacylation of galactosylceramide by acid ceramidase (Right). Two studies have directly () or indirectly () supported the anabolic pathway.

Candidate Mus musculus genes, from OCR of the figure and alias matching: oh, Ie, Galc
